Organism: Pseudomonas aeruginosa PAO1
General function: Involved in catalytic activity
Specific function: ATP + thiamine phosphate = ADP + thiamine diphosphate

## Gene Ontology
Function: catalytic activity; kinase activity; thiamin phosphate kinase activity; transferase activity; transferase activity, transferring phosphorus-containing groups
Process: cellular aromatic compound metabolic process; cellular metabolic process; metabolic process; thiamin and derivative metabolic process; thiamin biosynthetic process; thiamin metabolic process

Protein: Thiamine-monophosphate kinase (thiL, PA4051); also called Thiamine-phosphate kinase